UDP-N-acetyl-D-mannosamine (2NAc(CH3C=NH)) acid (cpd17093) in ModelSEED biochemistry

formula C17H27N4O17P2, charge 0

Formed in:
- UDP-N-acetyl-D-mannosamine (2NAc3N) acid <=> UDP-N-acetyl-D-mannosamine (2NAc(CH3C=NH)) acid (rxn13926)
Consumed in:
- UDP-N-acetyl-D-mannosamine (2NAc(CH3C=NH)) acid + Fuc2NAc-PP-Undecaprenyl <=> UMP + Man(2NAc3NAc)A-(beta1,3)-Fuc2NAc-PP-Undecaprenyl (rxn13922)